Slc13a3 ( RGD:628786)
GO-CAM causal activity model. Organism: Rattus norvegicus.

Activities:
1. organic acid:sodium symporter activity, enabled by Slc13a3 [direct assay: PMID 15836629]

Gene products: Slc13a3